SynGO synapse annotation of Ghrl
Organism: Rattus norvegicus
Type: Gene Ontology causal activity model
Rationale: Fig.1: "Ghrelin was applied for 60 min (Fig. 1A3 and C). In control slices, the average spine density was 0.302/unit area ± 0.039 SEM (n = 30 images taken from 10 slices) (Fig. 1A2). Ghrelin (200 nM) increased the average spine density to 0.499/unit area ± 0.058 SEM (n = 30 images taken from 10 slices, p < 0.001) (Fig. 1A3). The effect of ghrelin was blocked by the ghrelin receptor antagonist, D-Lys3-GHSR-6 (100 uM) (0.333/unit area ± 0.041 SEM, n = 30 images taken from 10 slices), suggesting the involvement of the ghrelin receptor activation and possible downstream signaling cascades in the induction of ghrelin-mediated changes in dendritic spines.". Experimental description: "The hippocampal slice culture was prepared from P6 postnatal male pups of Sprague-Dawley rats ..."
Gene products: Ghrl

Annotated activities:
1. activity of Ghrl [confocal microscopy, over expression analysis: PMID 22516464]
   part of: regulation of postsynapse organization (occurs in glutamatergic synapse (part of hippocampal formation)) [PMID 22516464]